Organism: Homo sapiens
Source: PhosphoSitePlus disease-associated sites

Proteins with increased modification (1):
- TRAF2 (TNF receptor associated factor 2): S55-p increased (constitutive phosphorylation); PMID 19336568

Disease: Hodgkin's lymphoma
